L-arginine degradation IV (arginine decarboxylase/agmatine deiminase pathway)

Organisms with evidence: Aeromonas caviae, Pseudomonas aeruginosa
Source: MetaCyc

Identifier: ARGDEG-III-PWY
Pathway class: L-arginine Degradation
Expected taxonomic range: Pseudomonadota
References: PMID 6423933, 6768836, 11673419, 12634339, 12435743, 6303241

Summary:
This arginine catabolic pathway has been discovered in Pseudomonas aeruginosa by Mercenier et al [PMID 6768836]. The pathway is essentially identical to an anabolic pathway that is used by higher plants, and many bacteria, for the biosynthesis of putrescine (see putrescine biosynthesis II [PMID 12435743]. However, there are indications that in Pseudomonas aeruginosa the pathway also operates in a catabolic form, where the putrescine formed from arginine is degraded further to provide the bacteria with carbon and nitrogen. When grown on arginine as the sole carbon and nitrogen source, the activity of arginine decarboxylase increased significantly, and the addition of agmatine and N-carbamoylputrescine increased the synthesis of agmatine deiminase and N-carbamoylputrescine amidohydrolase. In addition, adding succinate, citrate, glutamine, or ammonia to the medium led to the repression of these enzymes, indicating that the pathway is regulated by both carbon catabolite repression as well as nitrogen catabolite repression [PMID 6768836].

While there are several reports supporting the function of this pathway as a catabolic arginine degradation pathway [PMID 6423933, 11673419, 12634339], it is clear that the main catabolic arginine pathway in Pseudomonads is the succinyltransferase pathway (see L-arginine degradation II (AST pathway)). In addition, unlike the case in Escherichia coli K-12, where there are two varieties of arginine decarboxylase, a biosynthetic variety and a degradative variety, there is no indication for the presence of a homolog of the degradative form in Pseudomonas aeruginosa. Thus, there is still some debate whether this is a true arginine degradation pathway. However, it is agreed that at least the last two steps of the pathway are used for catabolic agmatine degradation [PMID 12634339].

It should be noted that while this pathway has been studied mostly in Pseudomonas aeruginosa, it was also observed in Aeromonas caviae [PMID 6303241].

Reactions in order:
1. L-arginine + H+ => agmatine + CO2 (EC 4.1.1.19; ARGDECARBOX-RXN)
   enzyme: arginine decarboxylase [Pisum sativum], encoded by ADC (Q43075)
   enzyme: arginine decarboxylase [Pseudomonas aeruginosa], encoded by speA (PA4839)
   enzyme: arginine decarboxylase [Avena sativa], encoded by SPE1 (P22220)
   enzyme: arginine decarboxylase [Brassica juncea], encoded by MADC3 (Q9M617), MADC2 (Q9M618)
   enzyme: arginine decarboxylase, gene not recorded; cofactors: pyridoxal 5'-phosphate
   enzyme: arginine decarboxylase, degradative [Escherichia coli], encoded by adiA (b4117); cofactors: pyridoxal 5'-phosphate; inhibited by spermidine (competitive), a guanido compound (competitive), L-ornithine (competitive), L-lysine (competitive), a ureido compound (competitive); located in cytosol
   enzyme: arginine decarboxylase [Solanum lycopersicum], encoded by ADC (P49726)
   enzyme: pyruvoyl-dependent arginine decarboxylase, gene not recorded (protein arginine decarboxylase proenzyme cleavage product α subunit + arginine decarboxylase proenzyme cleavage product β subunit)
   enzyme: arginine decarboxylase, biosynthetic [Escherichia coli], encoded by speA (b2938); cofactors: pyridoxal 5'-phosphate, Mg2+; inhibited by α-difluoromethylarginine, (E)-α-monofluoromethyldehydroarginine, spermidine, α-monofluoromethylarginine, α-ethynylagmatine, α-monofluoromethylagmatine, α-allenylagmatine, putrescine (competitive); located in periplasm (sensu Gram-negative Bacteria)
   enzyme: arginine decarboxylase [Campylobacter jejuni], encoded by speA (A5KI48); cofactors: pyridoxal 5'-phosphate
   enzyme: arginine decarboxylase [Homo sapiens], encoded by ADC (Q96A70)
   enzyme: arginine decarboxylase [Bacillus subtilis], encoded by speA; located in cytosol
   enzyme: arginine decarboxylase [Thermococcus kodakarensis], encoded by pdaD
2. H2O + agmatine => ammonium + N-carbamoylputrescine (EC 3.5.3.12; AGMATINE-DEIMINASE-RXN)
   enzyme: agmatine deaminase [Campylobacter jejuni], encoded by C8J_0892 (A0A1J6PEY0)
   enzyme: agmatine iminohydrolase [Arabidopsis thaliana], encoded by At5g08170
   enzyme: agmatine deiminase [Pseudomonas aeruginosa], encoded by aguA (PA0292); inhibited by p-chloromercuribenzoate, Hg2+, iodoacetamide
3. 2 H+ + N-carbamoylputrescine + H2O => putrescine + CO2 + ammonium (EC 3.5.1.53; N-CARBAMOYLPUTRESCINE-AMIDASE-RXN)
   enzyme: N-carbamoylputrescine amidohydrolase [Pseudomonas aeruginosa], encoded by aguB (Q9I6J8); inhibited by p-chloromercuribenzoate, iodoacetamide, Hg2+
   enzyme: N-carbamoylputrescine amidohydrolase [Campylobacter jejuni], encoded by C8J_0890 (A0A1J6PBK3)
   enzyme: N-carbamolyputrescine amidohydrolase [Arabidopsis thaliana], encoded by At2g27450

Genes (13): ADC, speA, SPE1, MADC3, adiA, MADC2, pdaD, C8J_0892, At5g08170, aguA, aguB, C8J_0890, At2g27450
